# hsa-miR-4492

Organism: Mus musculus
Source: miRTarBase
Content: experimentally tested microRNA to target interactions; genes are those of the organism named

Weak evidence from HITS-CLIP聽, PMID 24038734 (1):
- Mill2 (MHC I like leukocyte 2)
